Purine metabolism in Chlamydomonas reinhardtii
Subsystem of Chang2011_MetabolicNetworkReconstruction_ChlamydomonasReinhardtii (BioModels MODEL1106200000), a genome-scale metabolic model of Chlamydomonas reinhardtii. It holds 112 reactions and 83 genes.

1. ATP:adenylylsulfate 3'-phosphotransferase, chloroplast, EC 2.7.1.25
   Adenosine 5'-phosphosulfate + ATP -> ADP + H+ + 3'-Phosphoadenylyl sulfate  (chloroplast)
   Genes: CRv4_Au5.s16.g6603.t1

2. ATP:adenylylsulfate 3'-phosphotransferase, mitochondria, EC 2.7.1.25
   Adenosine 5'-phosphosulfate + ATP -> ADP + H+ + 3'-Phosphoadenylyl sulfate  (mitochondria)
   Genes: CRv4_Au5.s16.g6603.t1

3. ADP:ATP adenylyltransferase, EC 2.7.7.53
   ADP + ATP + H+ -> P1,P4-Bis(5'-adenosyl) tetraphosphate + Phosphate  (nucleus)
   Genes: CRv4_Au5.s16.g6038.t1

4. bis(5'-nucleosyl)-tetraphosphatase (symmetrical), EC 3.6.1.41
   P1,P4-Bis(5'-adenosyl) tetraphosphate + H2O -> 2 ADP + 2 H+  (nucleus)
   Genes: CRv4_Au5.s1.g1601.t1

5. adenylate cyclase
   ATP -> cAMP + Diphosphate  (cytosol)
   Genes: CRv4_Au5.s1.g2037.t1

6. adenosine 3',5'-phosphate 5'-nucleotidohydrolase
   cAMP + H2O -> AMP + H+  (cytosol)
   Genes: CRv4_Au5.s12.g3057.t1 or CRv4_Au5.s12.g3265.t1 or CRv4_Au5.s14.g5412.t1 or CRv4_Au5.s14.g5413.t1 or CRv4_Au5.s14.g5413.t2 or CRv4_Au5.s15.g6002.t1 or CRv4_Au5.s7.g14281.t1 or CRv4_Au5.s18.g7954.t1

7. adenylate cyclase, nucleus, EC 4.6.1.1
   ATP -> cAMP + Diphosphate  (nucleus)
   Genes: CRv4_Au5.s1.g2037.t1

8. adenosine 3',5'-phosphate 5'-nucleotidohydrolase, nucleus, EC 3.1.4.17, 3.1.4.53
   cAMP + H2O -> AMP + H+  (nucleus)
   Genes: CRv4_Au5.s12.g3057.t1 or CRv4_Au5.s12.g3265.t1 or CRv4_Au5.s14.g5412.t1 or CRv4_Au5.s14.g5413.t1 or CRv4_Au5.s14.g5413.t2 or CRv4_Au5.s15.g6002.t1 or CRv4_Au5.s7.g14281.t1 or CRv4_Au5.s18.g7954.t1

9. adenosine kinase, mitochondria
   Adenosine + ATP -> ADP + AMP + H+  (mitochondria)
   Genes: CRv4_Au5.s3.g11232.t1

10. ADP-apyrase
   ADP + H2O -> AMP + H+ + Phosphate  (cytosol)
   Genes: CRv4_Au5.s6.g12868.t1

11. adenylosuccinate synthase, chloroplast, EC 6.3.4.4
   L-Aspartate + GTP + IMP -> N6-(1,2-Dicarboxyethyl)-AMP + GDP + 3 H+ + Phosphate  (chloroplast)
   Genes: CRv4_Au5.s17.g7726.t1

12. dGTP:pyruvate 2-O-phosphotransferase, mitochondria, EC 2.7.1.40
   dGDP + 2 H+ + Phosphoenolpyruvate -> dGTP + Pyruvate  (mitochondria)
   Genes: CRv4_Au5.s12.g3734.t1 or CRv4_Au5.s2.g9759.t1

13. AMP-5'-nucleotidase
   AMP + H2O -> Adenosine + Phosphate  (cytosol)
   Genes: CRv4_Au5.s10.g777.t1 or CRv4_Au5.s13.g4526.t1

14. adenosine deaminase
   Adenosine + H+ + H2O -> Inosine + Ammonium  (cytosol)
   Genes: CRv4_Au5.s3.g10375.t1 or CRv4_Au5.s5.g12268.t1

15. Inosine ribohydrolase
   H2O + Inosine -> Hypoxanthine + D-Ribose  (cytosol)
   Genes: CRv4_Au5.s4.g11759.t1

16. hypoxanthine phosphoribosyltransferase
   Hypoxanthine + 5-Phospho-alpha-D-ribose 1-diphosphate <-> IMP + Diphosphate  (cytosol)
   Genes: CRv4_Au5.s17.g7207.t1 or CRv4_Au5.s3.g11336.t1 or CRv4_Au5.s8.g14643.t1

17. adenylosuccinate synthase, EC 6.3.4.4
   L-Aspartate + GTP + IMP -> N6-(1,2-Dicarboxyethyl)-AMP + GDP + 2 H+ + Phosphate  (cytosol)
   Genes: CRv4_Au5.s17.g7726.t1

18. N6-(1,2-dicarboxyethyl)AMP AMP-lyase (fumarate-forming)
   N6-(1,2-Dicarboxyethyl)-AMP -> AMP + Fumarate  (cytosol)
   Genes: CRv4_Au5.s13.g4375.t1

19. 1-(5'-Phosphoribosyl)-5-amino-4-(N-succinocarboxamide)-imidazole AMP-lyase
   (S)-2-[5-Amino-1-(5-phospho-D-ribosyl)imidazole-4-carboxamido]succinate <-> 5-Amino-1-(5-Phospho-D-ribosyl)imidazole-4-carboxamide + Fumarate  (cytosol)
   Genes: CRv4_Au5.s13.g4375.t1

20. phosphoribosylaminoimidazolecarboxamide formyltransferase
   10-Formyltetrahydrofolate + 5-Amino-1-(5-Phospho-D-ribosyl)imidazole-4-carboxamide <-> 5-Formamido-1-(5-phospho-D-ribosyl)imidazole-4-carboxamide + 5,6,7,8-Tetrahydrofolate  (cytosol)
   Genes: CRv4_Au5.s65.g13659.t1

21. IMP cyclohydrolase
   5-Formamido-1-(5-phospho-D-ribosyl)imidazole-4-carboxamide <-> H2O + IMP  (cytosol)
   Genes: CRv4_Au5.s65.g13659.t1

22. IMP-5'-nucleotidase
   H2O + IMP -> Inosine + Phosphate  (cytosol)
   Genes: CRv4_Au5.s10.g777.t1 or CRv4_Au5.s13.g4526.t1

23. IMP dehydrogenase, EC 1.1.1.205
   H2O + IMP + NAD+ -> H+ + NADH + Xanthosine 5'-phosphate  (cytosol)
   Genes: CRv4_Au5.s14.g5347.t1

24. GMP synthase, cytosol, EC 6.3.5.2
   ATP + Ammonium + Xanthosine 5'-phosphate -> AMP + GMP + 2 H+ + Diphosphate  (cytosol)
   Genes: CRv4_Au5.s2.g8657.t1

25. ATP:GMP phosphotransferase
   ATP + GMP -> ADP + GDP  (cytosol)
   Genes: CRv4_Au5.s2.g8501.t1 or CRv4_Au5.s2.g9400.t1 or CRv4_Au5.s8.g15010.t1

26. GMP-5'-nucleotidase, EC 3.1.3.5
   GMP + H2O -> Guanosine + H+ + Phosphate  (cytosol)
   Genes: CRv4_Au5.s10.g777.t1 or CRv4_Au5.s13.g4526.t1

27. ribosylpyrimidine nucleosidase
   Guanosine + H2O -> Guanine + D-Ribose  (cytosol)
   Genes: CRv4_Au5.s4.g11759.t1

28. GMP:diphosphate 5-phospho-alpha-D-ribosyltransferase, EC 2.4.2.22, 2.4.2.7, 2.4.2.8
   Guanine + H+ + 5-Phospho-alpha-D-ribose 1-diphosphate <-> GMP + Diphosphate  (cytosol)
   Genes: CRv4_Au5.s17.g7138.t1 or CRv4_Au5.s17.g7207.t1 or CRv4_Au5.s3.g11336.t1 or CRv4_Au5.s8.g14643.t1

29. guanine deaminase, EC 3.5.4.3
   Guanine + 2 H+ + H2O -> Ammonium + Xanthine  (cytosol)
   Genes: CRv4_Au5.s1.g2142.t1

30. xanthine dehydrogenase
   H2O + NAD+ + Xanthine -> H+ + NADH + Urate  (cytosol)
   Genes: CRv4_Au5.s12.g3964.t1

31. XMP:pyrophosphate phosphoribosyltransferase
   5-Phospho-alpha-D-ribose 1-diphosphate + Xanthine <-> Diphosphate + Xanthosine 5'-phosphate  (cytosol)
   Genes: CRv4_Au5.s17.g7207.t1 or CRv4_Au5.s3.g11336.t1 or CRv4_Au5.s8.g14643.t1

32. GMP synthase (glutamine-hydrolysing), cytosol
   ATP + L-Glutamine + H2O + Xanthosine 5'-phosphate -> AMP + L-Glutamate + GMP + 2 H+ + Diphosphate  (cytosol)
   Genes: CRv4_Au5.s2.g8657.t1

33. XMP-5'-nucleotidase
   H2O + Xanthosine 5'-phosphate -> Phosphate + Xanthosine  (cytosol)
   Genes: CRv4_Au5.s10.g777.t1 or CRv4_Au5.s13.g4526.t1

34. Xanthosine ribohydrolase
   H2O + Xanthosine -> D-Ribose + Xanthine  (cytosol)
   Genes: CRv4_Au5.s4.g11759.t1

35. phosphoribosylglycinamide formyltransferase, cytosol
   10-Formyltetrahydrofolate + N1-(5-Phospho-D-ribosyl)glycinamide <-> N2-Formyl-N1-(5-phospho-D-ribosyl)glycinamide + H+ + 5,6,7,8-Tetrahydrofolate  (cytosol)
   Genes: CRv4_Au5.s12.g4077.t1

36. phosphoribosylformylglycinamidine synthase, EC 6.3.5.3
   ATP + N2-Formyl-N1-(5-phospho-D-ribosyl)glycinamide + L-Glutamine + H2O -> ADP + 2-(Formamido)-N1-(5-phospho-D-ribosyl)acetamidine + L-Glutamate + H+ + Phosphate  (cytosol)
   Genes: CRv4_Au5.s8.g14760.t1

37. phosphoribosylformylglycinamidine cyclo-ligase, EC 6.3.3.1
   ATP + 2-(Formamido)-N1-(5-phospho-D-ribosyl)acetamidine -> ADP + 5-amino-1-(5-phospho-D-ribosyl)imidazole + Phosphate  (cytosol)
   Genes: CRv4_Au5.s7.g13810.t1

38. phosphoribosylaminoimidazole carboxylase, cytosol, EC 4.1.1.21
   5-amino-1-(5-phospho-D-ribosyl)imidazole + CO2 <-> 5-amino-1-(5-phospho-D-ribosyl)imidazole-4-carboxylate + 2 H+  (cytosol)
   Genes: CRv4_Au5.s12.g3139.t1

39. phosphoribosylaminoimidazolesuccinocarboxamide synthase, cytosol, EC 6.3.3.1
   5-amino-1-(5-phospho-D-ribosyl)imidazole-4-carboxylate + L-Aspartate + ATP -> (S)-2-[5-Amino-1-(5-phospho-D-ribosyl)imidazole-4-carboxamido]succinate + ADP + H+ + Phosphate  (cytosol)
   Genes: CRv4_Au5.s19.g8104.t1

40. xanthine dehydrogenase
   H2O + Hypoxanthine + NAD+ -> H+ + NADH + Xanthine  (cytosol)
   Genes: CRv4_Au5.s12.g3964.t1

41. adenosine kinase
   Adenosine + ATP -> ADP + AMP + H+  (cytosol)
   Genes: CRv4_Au5.s3.g11232.t1

42. Adenosine ribohydrolase
   Adenosine + H2O -> Adenine + D-Ribose  (cytosol)
   Genes: CRv4_Au5.s4.g11759.t1

43. AMP:diphosphate phospho-D-ribosyltransferase
   Adenine + 5-Phospho-alpha-D-ribose 1-diphosphate <-> AMP + Diphosphate  (cytosol)
   Genes: CRv4_Au5.s17.g7138.t1 or CRv4_Au5.s17.g7207.t1 or CRv4_Au5.s3.g11336.t1 or CRv4_Au5.s8.g14643.t1

44. AMP deaminase
   AMP + H+ + H2O -> IMP + Ammonium  (cytosol)
   Genes: CRv4_Au5.s12.g3698.t1

45. APS:ATP adenylyltransferase, EC 2.7.7.53
   Adenosine 5'-phosphosulfate + ATP -> P1,P4-Bis(5'-adenosyl) tetraphosphate + Sulfate  (nucleus)
   Genes: CRv4_Au5.s16.g6038.t1

46. ADP-ribose diphosphatase
   ADPribose + H2O -> AMP + 2 H+ + alpha-D-Ribose 5-phosphate  (cytosol)
   Genes: CRv4_Au5.s16.g6223.t3 or CRv4_Au5.s3.g10936.t1 or CRv4_Au5.s3.g10937.t1

47. ribose-phosphate diphosphokinase
   ATP + alpha-D-Ribose 5-phosphate -> AMP + H+ + 5-Phospho-alpha-D-ribose 1-diphosphate  (cytosol)
   Genes: CRv4_Au5.s8.g15040.t1 or CRv4_Au5.s9.g15363.t1

48. 5-phosphoribosylamine:diphosphate phospho-alpha-D-ribosyltransferase (glutamate-amidating)
   L-Glutamine + H2O + 5-Phospho-alpha-D-ribose 1-diphosphate -> L-Glutamate + Diphosphate + 5-Phospho-beta-D-ribosylamine  (cytosol)

49. phosphoribosylamine---glycine ligase, EC 6.3.4.13
   ATP + Glycine + 5-Phospho-beta-D-ribosylamine -> ADP + N1-(5-Phospho-D-ribosyl)glycinamide + 2 H+ + Phosphate  (cytosol)
   Genes: CRv4_Au5.s31.g11379.t1

50. ATP:AMP phosphotransferase
   AMP + ATP -> 2 ADP  (cytosol)
   Genes: CRv4_Au5.s12.g4215.t1 or CRv4_Au5.s2.g8436.t1 or CRv4_Au5.s8.g15005.t1

51. ATP:AMP phosphotransferase, chloroplast, EC 2.7.4.3
   AMP + ATP -> 2 ADP  (chloroplast)
   Genes: CRv4_Au5.s12.g2970.t1 or CRv4_Au5.s2.g8436.t1 or CRv4_Au5.s8.g15005.t1

52. ATP:AMP phosphotransferase, mitochondria
   AMP + ATP -> 2 ADP  (mitochondria)
   Genes: CRv4_Au5.s2.g8436.t1 or CRv4_Au5.s8.g15005.t1

53. ATP:dAMP phosphotransferase
   ATP + dAMP -> ADP + dADP  (cytosol)
   Genes: CRv4_Au5.s12.g4215.t1 or CRv4_Au5.s2.g8436.t1 or CRv4_Au5.s8.g15005.t1

54. nucleoside-diphosphate kinase
   ATP + dADP -> ADP + dATP  (cytosol)
   Genes: CRv4_Au5.s12.g4237.t1 or CRv4_Au5.s16.g6072.t1 or CRv4_Au5.s16.g6147.t1 or CRv4_Au5.s26.g9990.t1

55. ATP:dAMP phosphotransferase, chloroplast, EC 2.7.4.11, 2.7.4.13, 2.7.4.3
   ATP + dAMP -> ADP + dADP  (chloroplast)
   Genes: CRv4_Au5.s12.g2970.t1 or CRv4_Au5.s2.g8436.t1 or CRv4_Au5.s8.g15005.t1

56. ATP:dAMP phosphotransferase, mitochondria, EC 2.7.4.11, 2.7.4.13, 2.7.4.3
   ATP + dAMP -> ADP + dADP  (mitochondria)
   Genes: CRv4_Au5.s2.g8436.t1 or CRv4_Au5.s8.g15005.t1

57. dATP:pyruvate 2-O-phosphotransferase, EC 2.7.1.40
   dADP + H+ + Phosphoenolpyruvate -> dATP + Pyruvate  (mitochondria)
   Genes: CRv4_Au5.s12.g3734.t1 or CRv4_Au5.s2.g9759.t1

58. nucleoside-diphosphate kinase, mitochondria
   ATP + dADP -> ADP + dATP  (mitochondria)
   Genes: CRv4_Au5.s26.g9990.t1

59. ATP:dGDP phosphotransferase, mitochondria, EC 2.7.4.6
   ATP + dGDP + H+ -> ADP + dGTP  (mitochondria)
   Genes: CRv4_Au5.s26.g9990.t1

60. ATP:GDP phosphotransferase
   ATP + GDP -> ADP + GTP  (cytosol)
   Genes: CRv4_Au5.s12.g4237.t1 or CRv4_Au5.s16.g6072.t1 or CRv4_Au5.s16.g6147.t1 or CRv4_Au5.s26.g9990.t1

61. ATP:GDP phosphotransferase, mitochondria, EC 2.7.4.6
   ATP + GDP + H+ -> ADP + GTP  (mitochondria)
   Genes: CRv4_Au5.s26.g9990.t1

62. ATP:IDP phosphotransferase
   ATP + IDP -> ADP + ITP  (cytosol)
   Genes: CRv4_Au5.s12.g4237.t1 or CRv4_Au5.s16.g6072.t1 or CRv4_Au5.s16.g6147.t1 or CRv4_Au5.s26.g9990.t1

63. Inosine 5'-triphosphate pyrophosphohydrolase
   H2O + ITP -> H+ + IMP + Diphosphate  (cytosol)
   Genes: CRv4_Au5.s11.g2513.t1

64. ATP:IDP phosphotransferase, mitochondria
   ATP + IDP -> ADP + ITP  (mitochondria)
   Genes: CRv4_Au5.s26.g9990.t1

65. ATP phosphohydrolase
   ATP + H2O -> ADP + H+ + Phosphate  (cytosol)
   Genes: CRv4_Au5.s16.g6694.t1 or CRv4_Au5.s1.g1728.t1 or CRv4_Au5.s6.g12868.t1

66. ATP phosphohydrolase, mitochondria, EC 3.6.1.15, 3.6.1.3, 3.6.1.5
   ATP + H2O -> ADP + H+ + Phosphate  (mitochondria)
   Genes: CRv4_Au5.s1.g1728.t1 or CRv4_Au5.s6.g12868.t1

67. bis(5'-adenosyl)-triphosphatase, EC 3.6.1.29
   P1,P3-Bis(5'-adenosyl) triphosphate + H2O -> ADP + AMP + 2 H+  (nucleus)
   Genes: CRv4_Au5.s6.g12858.t1 or CRv4_Au5.s22.g9847.t1

68. 2'-Deoxyadenosine 5'-monophosphate phosphohydrolase
   dAMP + H2O <-> Deoxyadenosine + Phosphate  (cytosol)
   Genes: CRv4_Au5.s10.g777.t1 or CRv4_Au5.s13.g4526.t1

69. adenosine deaminase
   Deoxyadenosine + H+ + H2O -> Deoxyinosine + Ammonium  (cytosol)
   Genes: CRv4_Au5.s3.g10375.t1 or CRv4_Au5.s5.g12268.t1

70. 2'-Deoxyadenosine 5'-diphosphate:oxidized-thioredoxin 2'-oxidoreductase
   ADP + Reduced thioredoxin -> dADP + H2O + Oxidized thioredoxin  (cytosol)
   Genes: (CRv4_Au5.s12.g2932.t1 and CRv4_Au5.s12.g2898.t1 and CRv4_Au5.s12.g4161.t1) or (CRv4_Au5.s12.g2932.t1 and CRv4_Au5.s12.g2898.t1 and CRv4_Au5.s9.g15314.t1) or (CRv4_Au5.s12.g2932.t1 and CRv4_Au5.s12.g3262.t1 and CRv4_Au5.s12.g4161.t1) or (CRv4_Au5.s12.g2932.t1 and CRv4_Au5.s12.g3262.t1 and CRv4_Au5.s9.g15314.t1)

71. 2'-Deoxyguanosine 5'-diphosphate:oxidized-thioredoxin 2'-oxidoreductase
   GDP + Reduced thioredoxin -> dGDP + H2O + Oxidized thioredoxin  (cytosol)
   Genes: (CRv4_Au5.s12.g2932.t1 and CRv4_Au5.s12.g2898.t1 and CRv4_Au5.s12.g4161.t1) or (CRv4_Au5.s12.g2932.t1 and CRv4_Au5.s12.g2898.t1 and CRv4_Au5.s9.g15314.t1) or (CRv4_Au5.s12.g2932.t1 and CRv4_Au5.s12.g3262.t1 and CRv4_Au5.s12.g4161.t1) or (CRv4_Au5.s12.g2932.t1 and CRv4_Au5.s12.g3262.t1 and CRv4_Au5.s9.g15314.t1)

72. dGTP:pyruvate 2-O-phosphotransferase, cytosol, EC 2.7.1.40
   dGDP + H+ + Phosphoenolpyruvate -> dGTP + Pyruvate  (cytosol)
   Genes: CRv4_Au5.s12.g3734.t1 or CRv4_Au5.s2.g9759.t1

73. 2'-Deoxyguanosine 5'-triphosphate diphosphohydrolase
   dGTP + H2O -> dGMP + H+ + Diphosphate  (cytosol)
   Genes: CRv4_Au5.s11.g2513.t1

74. ATP:dGMP phosphotransferase
   ATP + dGMP -> ADP + dGDP  (cytosol)
   Genes: CRv4_Au5.s2.g8501.t1 or CRv4_Au5.s2.g9400.t1 or CRv4_Au5.s8.g15010.t1

75. ATP:dGDP phosphotransferase
   ATP + dGDP -> ADP + dGTP  (cytosol)
   Genes: CRv4_Au5.s12.g4237.t1 or CRv4_Au5.s16.g6072.t1 or CRv4_Au5.s16.g6147.t1 or CRv4_Au5.s26.g9990.t1

76. 2'-Deoxyguanosine 5'-monophosphate phosphohydrolase
   dGMP + H2O <-> Deoxyguanosine + Phosphate  (cytosol)
   Genes: CRv4_Au5.s10.g777.t1 or CRv4_Au5.s13.g4526.t1

77. 2'-Deoxyguanosine 5'-triphosphate:oxydized-thioredoxin 2'-oxidoreductase
   GTP + Reduced thioredoxin -> dGTP + H2O + Oxidized thioredoxin  (cytosol)
   Genes: (CRv4_Au5.s27.g10030.t1 and CRv4_Au5.s12.g4161.t1) or (CRv4_Au5.s27.g10030.t1 and CRv4_Au5.s9.g15314.t1)

78. GDP-apyrase
   GDP + H2O -> GMP + H+ + Phosphate  (cytosol)
   Genes: CRv4_Au5.s6.g12868.t1

79. GTP-apyrase
   GTP + H2O -> GDP + H+ + Phosphate  (cytosol)
   Genes: CRv4_Au5.s6.g12868.t1

80. ATP:GTP 3'-diphosphotransferase, EC 2.7.6.5
   ATP + GTP <-> AMP + Guanosine 3'-diphosphate 5'-triphosphate  (cytosol)
   Genes: CRv4_Au5.s3.g10351.t1

81. Guanosine 3'-diphosphate 5'-triphosphate 5'-phosphohydrolase, EC 3.6.1.11, 3.6.1.40
   Guanosine 3'-diphosphate 5'-triphosphate + H2O <-> 2 H+ + Phosphate + Guanosine 3',5'-bis(diphosphate)  (cytosol)
   Genes: CRv4_Au5.s10.g376.t1

82. guanosine-3',5'-bis(diphosphate) 3'-diphosphatase
   H2O + Guanosine 3',5'-bis(diphosphate) <-> GDP + Diphosphate  (cytosol)
   Genes: CRv4_Au5.s3.g10351.t1

83. GTP:pyruvate 2-O-phosphotransferase, Cytosol
   GDP + H+ + Phosphoenolpyruvate -> GTP + Pyruvate  (cytosol)
   Genes: CRv4_Au5.s12.g3734.t1 or CRv4_Au5.s2.g9759.t1

84. GTP:pyruvate 2-O-phosphotransferase, mitochondria, EC 2.7.1.40
   GDP + 2 H+ + Phosphoenolpyruvate -> GTP + Pyruvate  (mitochondria)
   Genes: CRv4_Au5.s12.g3734.t1 or CRv4_Au5.s2.g9759.t1

85. guanylate cyclase, EC 4.6.1.1, 4.6.1.2
   GTP -> 3',5'-Cyclic GMP + H+ + Diphosphate  (cytosol)
   Genes: CRv4_Au5.s1.g2037.t1 or CRv4_Au5.s16.g6042.t1 or CRv4_Au5.s7.g13848.t1 or CRv4_Au5.s7.g13857.t1 or CRv4_Au5.s7.g14405.t1 or CRv4_Au5.s9.g15223.t1 or CRv4_Au5.s9.g15248.t1

86. Guanosine 3',5'-cyclic phosphate 5'-nucleotidohydrolase, EC 3.1.4.17, 3.1.4.35
   3',5'-Cyclic GMP + H2O -> GMP  (cytosol)
   Genes: CRv4_Au5.s12.g3057.t1 or CRv4_Au5.s12.g3058.t1 or CRv4_Au5.s14.g5412.t1 or CRv4_Au5.s14.g5413.t1 or CRv4_Au5.s14.g5413.t2 or CRv4_Au5.s15.g6002.t1 or CRv4_Au5.s18.g7954.t1

87. guanylate cyclase, nucleus, EC 4.6.1.1, 4.6.1.2
   GTP -> 3',5'-Cyclic GMP + H+ + Diphosphate  (nucleus)
   Genes: CRv4_Au5.s1.g2037.t1 or CRv4_Au5.s16.g6042.t1 or CRv4_Au5.s7.g13848.t1 or CRv4_Au5.s7.g13857.t1 or CRv4_Au5.s7.g14405.t1 or CRv4_Au5.s9.g15223.t1 or CRv4_Au5.s9.g15248.t1

88. Guanosine 3',5'-cyclic phosphate 5'-nucleotidohydrolase, nucleus, EC 3.1.4.17, 3.1.4.35
   3',5'-Cyclic GMP + H2O -> GMP + H+  (nucleus)
   Genes: CRv4_Au5.s12.g3057.t1 or CRv4_Au5.s12.g3058.t1 or CRv4_Au5.s14.g5412.t1 or CRv4_Au5.s14.g5413.t1 or CRv4_Au5.s14.g5413.t2 or CRv4_Au5.s15.g6002.t1 or CRv4_Au5.s18.g7954.t1

89. IDP-apyrase, EC 3.6.1.5, 3.6.1.6, 3.6.1.64
   H2O + IDP -> H+ + IMP + Phosphate  (cytosol)
   Genes: CRv4_Au5.s6.g12868.t1

90. IMP dehydrogenase, mitochondria, EC 1.1.1.205
   H2O + IMP + NAD+ -> H+ + NADH + Xanthosine 5'-phosphate  (mitochondria)
   Genes: CRv4_Au5.s14.g5347.t1

91. GMP synthase (glutamine-hydrolysing), mitochondria
   ATP + L-Glutamine + H2O + Xanthosine 5'-phosphate -> AMP + L-Glutamate + GMP + 4 H+ + Diphosphate  (mitochondria)
   Genes: CRv4_Au5.s2.g8657.t1

92. GMP synthase, mitochondria, EC 6.3.5.2
   ATP + Ammonium + Xanthosine 5'-phosphate -> AMP + GMP + 4 H+ + Diphosphate  (mitochondria)
   Genes: CRv4_Au5.s2.g8657.t1

93. ITP-apyrase
   H+ + IDP + Phosphate -> H2O + ITP  (cytosol)
   Genes: CRv4_Au5.s6.g12868.t1

94. nucleoside-triphosphate diphosphatase (GTP)
   GTP + H2O -> GMP + H+ + Diphosphate  (cytosol)
   Genes: CRv4_Au5.s11.g2513.t1

95. nucleoside-triphosphate diphosphatase (XTP)
   H2O + XTP -> H+ + Diphosphate + Xanthosine 5'-phosphate  (cytosol)
   Genes: CRv4_Au5.s11.g2513.t1

96. phosphoribosylamine---glycine ligase, chloroplast, EC 6.3.4.13
   ATP + Glycine + 5-Phospho-beta-D-ribosylamine -> ADP + N1-(5-Phospho-D-ribosyl)glycinamide + H+ + Phosphate  (chloroplast)
   Genes: CRv4_Au5.s31.g11379.t1

97. phosphoribosylformylglycinamidine synthase, chloroplast, EC 6.3.5.3
   ATP + N2-Formyl-N1-(5-phospho-D-ribosyl)glycinamide + L-Glutamine + H2O -> ADP + 2-(Formamido)-N1-(5-phospho-D-ribosyl)acetamidine + L-Glutamate + H+ + Phosphate  (chloroplast)
   Genes: CRv4_Au5.s8.g14760.t1

98. phosphoribosylformylglycinamidine cyclo-ligase, chloroplast, EC 6.3.3.1
   ATP + 2-(Formamido)-N1-(5-phospho-D-ribosyl)acetamidine -> ADP + 5-amino-1-(5-phospho-D-ribosyl)imidazole + H+ + Phosphate  (chloroplast)
   Genes: CRv4_Au5.s7.g13810.t1

99. phosphoribosylaminoimidazole carboxylase, chloroplast, EC 4.1.1.21
   5-amino-1-(5-phospho-D-ribosyl)imidazole + CO2 <-> 5-amino-1-(5-phospho-D-ribosyl)imidazole-4-carboxylate + H+  (chloroplast)
   Genes: CRv4_Au5.s12.g3139.t1

100. phosphoribosylaminoimidazolesuccinocarboxamide synthase, chloroplast, EC 6.3.2.6
   5-amino-1-(5-phospho-D-ribosyl)imidazole-4-carboxylate + L-Aspartate + ATP -> (S)-2-[5-Amino-1-(5-phospho-D-ribosyl)imidazole-4-carboxamido]succinate + ADP + H+ + Phosphate  (chloroplast)
   Genes: CRv4_Au5.s19.g8104.t1

101. ribonucleoside-triphosphate reductase
   ATP + Reduced thioredoxin -> dATP + H2O + Oxidized thioredoxin  (cytosol)
   Genes: (CRv4_Au5.s27.g10030.t1 and CRv4_Au5.s12.g4161.t1) or (CRv4_Au5.s27.g10030.t1 and CRv4_Au5.s9.g15314.t1)

102. sulfate adenylyltransferase
   ATP + H+ + Sulfate -> Adenosine 5'-phosphosulfate + Diphosphate  (cytosol)
   Genes: CRv4_Au5.s2.g8949.t1 or CRv4_Au5.s3.g11218.t1

103. ATP:adenylylsulfate 3'-phosphotransferase
   Adenosine 5'-phosphosulfate + ATP -> ADP + H+ + 3'-Phosphoadenylyl sulfate  (cytosol)
   Genes: CRv4_Au5.s16.g6603.t1

104. 3'-Phosphoadenylylsulfate:protein-tyrosine O-sulfotransferase
   3'-Phosphoadenylyl sulfate + L-Tyrosine -> Adenosine 3',5'-bisphosphate + Protein L-tyrosine sulfate  (cytosol)
   Genes: CRv4_Au5.s10.g939.t1

105. Adenosine 3',5'-bisphosphate 3'-phosphohydrolase, EC 3.1.3.7, 3.1.3.97
   H2O + Adenosine 3',5'-bisphosphate -> AMP + Phosphate  (cytosol)
   Genes: CRv4_Au5.s8.g14985.t1

106. urate oxidase, EC 1.7.3.3
   H2O + O2 + Urate -> 5-Hydroxyisourate + H+ + Hydrogen peroxide  (mitochondria)
   Genes: CRv4_Au5.s12.g3172.t1

107. hydroxyisourate hydrolase, EC 3.5.2.17
   5-Hydroxyisourate + H2O -> 5-Hydroxy-2-oxo-4-ureido-2,5-dihydro-1H-imidazole-5-carboxylate  (mitochondria)
   Genes: CRv4_Au5.s17.g7762.t1

108. allantoin synthetase
   5-Hydroxy-2-oxo-4-ureido-2,5-dihydro-1H-imidazole-5-carboxylate -> Allantoin + CO2 + H+  (mitochondria)

109. (S)(+)-allantoin amidohydrolase, EC 3.5.2.5
   Allantoin + H+ + H2O -> Allantoate  (mitochondria)
   Genes: CRv4_Au5.s13.g4902.t1

110. allantoate amidinohydrolase, EC 3.5.3.4
   Allantoate + H+ + H2O <-> (-)-Ureidoglycolate + Urea  (mitochondria)

111. ureidoglycine aminohydrolase, EC 3.5.3.9
   H+ + H2O + Ureidoglycine <-> Ammonium + (-)-Ureidoglycolate  (mitochondria)
   Genes: CRv4_Au5.s13.g4678.t1

112. allantoate amidinohydrolase (decarboxylating)
   Allantoate + H+ + H2O -> CO2 + Ammonium + Ureidoglycine  (mitochondria)
   Genes: CRv4_Au5.s13.g4678.t1